Coenzyme A biosynthesis in Pelagibacter ubique (strain HTCC1062)

Class: Cofactor biosynthesis

Sub-pathway: CoA from (R)-pantothenate
Step 1 of 5: Type III pantothenate kinase, gene coaX (SAR11_0899), UniProt Q4FM76, EC 2.7.1.33
  (R)-pantothenate + ATP = (R)-4'-phosphopantothenate + ADP + H(+) [RHEA:16373]
  Cofactors: NH4(+), K(+)
  Location: Cytoplasm
  Evidence for the pathway: by sequence model
Step 4 of 5: Phosphopantetheine adenylyltransferase, gene coaD (SAR11_0986), UniProt Q4FLZ4, EC 2.7.7.3
  (R)-4'-phosphopantetheine + ATP + H(+) = 3'-dephospho-CoA + diphosphate [RHEA:19801]
  Cofactors: Mg(2+)
  Location: Cytoplasm
  Evidence for the pathway: by sequence model
